RTKN (rhotekin)
Homo sapiens, PhosphoSitePlus regulatory sites

Protein type: G protein regulator, misc.
UniProt: Q9BST9-2

Modified sites with a known effect (1):
- S435 phosphorylation: QALAKQGsLYHEMAI | function: enzymatic activity, induced | process: cytoskeletal reorganization | note: RhoA activity induced;  enhances actin stress fibre formation | PMID 22228765
